Regulon: LexA regulon
Organism: Bifidobacterium dentium Bd1
Source: RegPrecise 3
Regulator type: Transcription factor
Regulation mode: repressor
Size: 11 genes in 9 operons
Method: comparative genomics reconstruction; positions are relative to the first gene's start codon
Biological process: SOS response
Effector: DNA damage
Regulator family: LexA
Regulator locus tag: BDP_1556
Regulog: LexA - Bifidobacteriaceae

Regulated operons:
Operon ruvA-ruvB
  Site: TCGAACAGATGTTCTA at -151 (score 5.9)
  ruvA (BDP_1176): Holliday junction DNA helicase RuvA
  ruvB (BDP_1175): Holliday junction DNA helicase RuvB
Operon uvrB
  Site: TAGAACGTATGTTCGA at -58 (score 5.7)
  uvrB (BDP_0902): Excinuclease ABC subunit B
Operon lexA
  Site: TCGAACAGATGTTTGA at -286 (score 5.7)
  lexA (BDP_1556): SOS-response repressor and protease LexA (EC 3.4.21.88)
Operon lhr
  Site: TCGAACGTATGTACGA at -8 (score 5.5)
  lhr (BDP_1405): Probable ATP-dependent helicase lhr (EC 3.6.1.-)
Operon dinP2
  Site: TCGAACATCTGTTTCA at 4 (score 5.2)
  dinP2 (BDP_0412): DNA polymerase IV (EC 2.7.7.7)
Operon recA
  Site: TCGAACAGATGTTCGT at -235 (score 5.6)
  recA (BDP_1421): Recombinase A
Operon dinP1
  Site: TCGAACGGATGTTCGA at -75 (score 5.9)
  dinP1 (BDP_0721): DNA polymerase IV (EC 2.7.7.7)
Operon rarA
  Site: TCGAACGTGTGTTCGA at -21 (score 5.8)
  rarA (BDP_0795): Recombination factor protein RarA
Operon uvrA-uvrC
  Site: TCGAACAGGTGTTCTA at -82 (score 5.6)
  uvrA (BDP_1131): Excinuclease ABC subunit A
  uvrC (BDP_1132): Excinuclease ABC subunit C
